Adcy7: innate immunity interactions
Curated in InnateDB. Organism: Mus musculus.

Tal1 interacts with Adcy7 (physical association; Adcy7 dna). chromatin immunoprecipitation assay, hematopoietic progenitor cell, hematopoietic cell line, PMID 19346495